A compound

Properties:
- Formula: C22H33N4O17P
- Exact mass: 656.1578
- Mol weight: 656.49

Reactions:
- Acetyl-CoA + CMP-N-acetylneuraminate <=> CoA + this compound (R13416, EC 2.3.1.45)

The compound described above: CMP-N-acetyl-9-O-acetyl-beta-neuraminate
KEGG compound C22979

Cross-references:
- PubChem: 505028087
